17-Methylandrosta-2,4-dieno[2,3-d]isoxazol-17beta-ol
KEGG compound C15177

Properties:
* Formula: C21H29NO2
* Exact mass: 327.2198
* Mol weight: 327.46

Cross-references:
* PubChem: 17396174
* ChEBI: 79695
* J-GLOBAL: J2.790.266I
